# 1-Phosphatidyl-1D-myo-inositol 3-phosphate + 2 ATP <=> Phosphatidylinositol-3,4,5-trisphosphate + 2 ADP
KEGG reaction R04504

Equation
1-Phosphatidyl-1D-myo-inositol 3-phosphate + 2 ATP <=> Phosphatidylinositol-3,4,5-trisphosphate + 2 ADP

Compounds
* ATP (C00002, C10H16N5O13P3)
* ADP (C00008, C10H15N5O10P2)
* 1-Phosphatidyl-1D-myo-inositol 3-phosphate (C04549, C11H18O16P2R2)
* Phosphatidylinositol-3,4,5-trisphosphate (C05981, C11H20O22P4R2)

Substrate-product pairs
* ATP / ADP (RC00002)
* 1-Phosphatidyl-1D-myo-inositol 3-phosphate / Phosphatidylinositol-3,4,5-trisphosphate (RC01938)

Pathways
* Inositol phosphate metabolism (map00562)

Comment
* multi-step reaction
